Pathway figure: Protective mechanisms of flunarizine via Nrf2/HO-1 activation against cisplatin-induced auditory cell damages
Paper: Evidence that Cisplatin-induced Auditory Damage is Attenuated by Downregulation of Pro-inflammatory Cytokines Via Nrf2/HO-1. HongSeob So, et al. J Assoc Res Otolaryngol. 2008 Sep;9(3):290-306. PMC2538144, F12

Caption: Protective mechanisms of flunarizine via Nrf2/HO-1 activation against cisplatin-induced auditory cell damages. The scheme shows that flunarizine attenuated cisplatin-induced pro-inflammatory cytokine production and thereby induced a cytoprotective effect against cisplatin cytotoxicity. Cisplatin induced MAPK and NF-κB activations which promoted the expression of pro-inflammatory genes including TNF-α, IL-1β, and IL-6. However, flunarizine inhibited the cisplatin-induced MAPKs and NF-κB via the activation of Nrf2/HO-1 signaling pathway. HC hair cells, SC supporting cells
